Equation: D-iditol + NAD(+) = keto-D-sorbose + NADH + H(+)
Left side:
- D-iditol: CHEBI:17459; formula C6H14O6, charge 0; SMILES OC[C@@H](O)[C@H](O)[C@@H](O)[C@H](O)CO
- NAD(+) [NAD(1−)]: CHEBI:57540; formula C21H26N7O14P2, charge -1; SMILES NC(=O)c1ccc[n+]([C@@H]2O[C@H](COP(=O)([O-])OP(=O)([O-])OC[C@H]3O[C@@H](n4cnc5c(N)ncnc54)[C@H](O)[C@@H]3O)[C@@H](O)[C@H]2O)c1
Right side:
- keto-D-sorbose: CHEBI:13022; formula C6H12O6, charge 0; SMILES O=C(CO)[C@H](O)[C@@H](O)[C@H](O)CO
- NADH [NADH(2−)]: CHEBI:57945; formula C21H27N7O14P2, charge -2; SMILES NC(=O)C1=CN([C@@H]2O[C@H](COP(=O)([O-])OP(=O)([O-])OC[C@H]3O[C@@H](n4cnc5c(N)ncnc54)[C@H](O)[C@@H]3O)[C@@H](O)[C@H]2O)C=CC1
- H(+) [hydron]: CHEBI:15378; formula H, charge 1; SMILES [H+]
Reaction SMILES (left to right): OC[C@@H](O)[C@H](O)[C@@H](O)[C@H](O)CO.NC(=O)C1=CC=C[N+]([C@@H]2O[C@H](COP(=O)([O-])OP(=O)([O-])OC[C@H]3O[C@@H](N4C=NC5=C4N=CN=C5N)[C@H](O)[C@@H]3O)[C@@H](O)[C@H]2O)=C1>>O=C(CO)[C@H](O)[C@@H](O)[C@H](O)CO.NC(=O)C1=CN([C@@H]2O[C@H](COP(=O)([O-])OP(=O)([O-])OC[C@H]3O[C@@H](N4C=NC5=C4N=CN=C5N)[C@H](O)[C@@H]3O)[C@@H](O)[C@H]2O)C=CC1.[H+]
Status: approved, chemically balanced.
Specific form of: a secondary alcohol + NAD(+) = a ketone + NADH + H(+) (RHEA:10740)

Literature: PMID:13373783, PMID:14253469

Enzyme classification: EC 1.1.1.15, D-iditol 2-dehydrogenase
Gene Ontology function: GO:0047824 D-iditol 2-dehydrogenase activity
Cross-references: MetaCyc D-IDITOL-2-DEHYDROGENASE-RXN; KEGG R02896
Rhea entry RHEA:12725.
